# ATP10B-CDC50A P4-ATPase complex
Type: complex
Organism: Homo sapiens
Identifier: SIGNOR-C678
Members: ATP10B, TMEM30A

Targets:
ATP10B-CDC50A P4-ATPase complex (complex) up-regulates Phospholipid_translocation (phenotype) (indirect). PMID 30509129